Lipc (MGI:MGI:96216)
GO-CAM causal activity model. Organism: Mus musculus.

Annotated activities:
- Lipc has lipase activity [direct assay: PMID 15995171]
- Lipc acts causally upstream of or within cholesterol homeostasis [genetic interaction: PMID 10357838]
- Lipc acts causally upstream of or within cholesterol metabolic process [genetic interaction: PMID 10357838]
- Lipc acts causally upstream of or within cholesterol transport [mutant phenotype: PMID 8798380]
- Lipc has protein binding; input Lmf1 [physical interaction: PMID 19783858]
Other statements:
- Lipc (located in extracellular region) [direct assay: PMID 15995171]